MNXR173644: R09062

Reaction: S-adenosyl-L-homocysteine + Bacteriochlorophyllide d = S-adenosyl-L-methionine + 8-ethyl-12-methyl-3-vinylbacteriochlorophyllide d + H2O
Not balanced or not checked.
Compounds:
- S-adenosyl-L-homocysteine (MNXM1102167; chebi:57856), C14H20N6O5S, charge 0, SMILES NC1=NC=NC2=C1N=CN2[C@@H]1O[C@H](CSCC[C@H]([NH3+])C(=O)[O-])[C@@H](O)[C@H]1O
- Bacteriochlorophyllide d (MNXM740730; seedM:cpd19430), C30H25MgN4O4*2, charge -1, SMILES [*]C1=C2/C=C3\N=C(/C=C4/C(C(C)O)=C(C)/C5=C/C6=N/C(=C7/CC(=O)C1=C7N2[Mg]N54)[C@@H](CCC(=O)[O-])[C@@H]6C)C(C)=C3[*]
- S-adenosyl-L-methionine (MNXM1363767; chebi:59789), C15H23N6O5S, charge 1, SMILES C[S+](CC[C@H]([NH3+])C(=O)[O-])C[C@H]1O[C@@H](N2C=NC3=C2N=CN=C3N)[C@H](O)[C@@H]1O
- 8-ethyl-12-methyl-3-vinylbacteriochlorophyllide d (MNXM726001; chebi:90963), C33H31MgN4O3, charge -1, SMILES C=CC1=C(C)C2=CC3=[N+]4C(=C5CC(=O)C6=C5N5C(=C6C)C=C6C(CC)=C(C)C7=[N+]6[Mg-2]54N2C1=C7)[C@@H](CCC(=O)[O-])[C@@H]3C
- H2O (WATER; mnx:WATER), H2O, charge 0, SMILES [H]O[H]

The same reaction in each source database:
- ModelSEED rxn15932 (R09062): H2O + S-Adenosyl-L-methionine + 3-Vinylbacteriochlorophyllide d = S-Adenosyl-homocysteine + Bacteriochlorophyllide d
